7 reactions in ModelSEED biochemistry, ordered through shared intermediates.

1. RXN-8169.c (rxn24660): Cyanidin 3-O-glucoside + UDP-GLUCOSE => UDP + H+ + cyanidin-3,5-diglucoside. EC 2.4.1.-; dG'0 -18.9 +/- 0.4 kcal/mol (eQuilibrator)
2. RXN-8170.c (rxn24662): 4-Coumaroyl-CoA + cyanidin-3,5-diglucoside <=> CoA + Shisonin. EC 2.3.1.-; dG'0 -1.3 +/- 0.6 kcal/mol (eQuilibrator)
3. malonyl-CoA:cyanidin-3-O-(6-caffeoyl-beta-D-glucoside)-5-O-beta-D-glucoside 6'''-O-malonyltransferase (rxn07700): Malonyl-CoA + Shisonin <=> CoA + Malonylshisonin. EC 2.3.1.172; dG'0 0.7 +/- 0.6 kcal/mol (eQuilibrator)
4. RXN-8169.c.metaexp.CPD-12575 (rxn24661): UDP-glucose + Cyanidin 3-O-glucoside => UDP + H+ + cyanidin-3,5-diglucoside. EC 2.4.1.-, 2.4.1.298; dG'0 -18.3 +/- 0.5 kcal/mol (eQuilibrator)
5. RXN-8204.c (rxn24686): 4-Coumaroyl-CoA + Cyanidin 3-O-glucoside <=> CoA + H+ + cyanidin 3-(p-coumaroyl)-glucoside. EC 2.3.1.-
6. RXN-8205.c (rxn24687): cyanidin 3-(p-coumaroyl)-glucoside + UDP-GLUCOSE => UDP + Shisonin. EC 2.4.1.-
7. RXN-8205.c.metaexp.CPD-12575 (rxn24688): UDP-glucose + cyanidin 3-(p-coumaroyl)-glucoside => UDP + Shisonin. EC 2.4.1.-

Name of this MetaCyc pathway: shisonin biosynthesis
Classes: Anthocyanin Biosynthesis; Flavonoid Biosynthesis; Phenylpropanoid Derivative Biosynthesis; Secondary Metabolite Biosynthesis
Contained in: superpathway of anthocyanin biosynthesis (from cyanidin and cyanidin 3-O-glucoside)